Vascular Stem/Progenitor Cells in Vessel Injury and Repair
Vascular Stem/Progenitor Cells in Vessel Injury and Repair. Jiaping Tao, et al. Front Cardiovasc Med. 2022;9:845070. PMC8866648, F2

The differentiation signaling pathway of vascular progenitor cells. Vascular development and remodeling depend on many genes and are usually initiated by fluid shear stress which acts on the Notch signaling and closely associated with the vascular remodeling diseases. DKK3 induces ECs migration through Wnt-PCP signaling pathway, accelerating re-endothelialization, and reducing neointima formation. DKK3 can induce the differentiation of Sca-1+ progenitor cells and fibroblasts into VSMC by activating TGF-β/ATF6 signaling pathways.

Possible Homo sapiens genes, matched automatically to the figure's text: ATF6, LRP6, LRP5, DKK3, CTNNB1, CCND1, MIR206
Possible Mus musculus genes, matched automatically to the figure's text: Atf6, Lrp6, Lrp5, Dkk3, Ctnnb1, Ccnd1, smc, Notch3, Mir206
